DHRS12 (Homo sapiens): relations recorded in Comparative Toxicogenomics Database
Pathway Commons computed the links between genes from records about chemicals. Many just mean that two genes share a chemical or a treatment in the cited papers.

DHRS12 has its expression controlled by NOG [PMID 27188386].
DHRS12 is affected by (S)-naringenin [PMID 27838343]; 17beta-hydroxy-5alpha-androstan-3-one [PMID 18007998]; N(alpha)-methyl-L-tryptophan [PMID 31054353]; aflatoxin B1 [PMID 22100608, 27153756, 30157460]; all-trans-retinoic acid [PMID 33167477]; benzo[a]pyrene [PMID 27901495, 32234424]; benzo[e]pyrene [PMID 30157460]; bisphenol A [PMID 18007998, 27685785]; cobalt dichloride [PMID 19376846]; copper(II) sulfate [PMID 19549813]; cyclosporin A [PMID 20106945]; decabromodiphenyl ether [PMID 24834073]; dorsomorphin [PMID 27188386]; methapyrilene [PMID 30157460]; methylmercury chloride [PMID 28001369]; perfluorooctanoic acid [PMID 37738295]; phenylmercury acetate [PMID 26272509, 27188386]; silicon dioxide [PMID 25895662]; urethane [PMID 28818685]; valproic acid [PMID 25979313, 26272509, 27188386].